Heme O biosynthesis in Ruegeria sp. (strain TM1040) (Silicibacter sp.)

Class: Porphyrin-containing compound metabolism

Sub-pathway: heme O from protoheme
Step 1 of 1: Protoheme IX farnesyltransferase, gene ctaB (TM1040_2335), UniProt Q1GE49, EC 2.5.1.141
  heme b + (2E,6E)-farnesyl diphosphate + H2O = Fe(II)-heme o + diphosphate [RHEA:28070]
  Location: Cell inner membrane; Multi-pass membrane protein
  Function: Converts heme B (protoheme IX) to heme O by substitution of the vinyl group on carbon 2 of heme B porphyrin ring with a hydroxyethyl farnesyl side group.
  Evidence for the pathway: by sequence model
